UFD2 (SGD:S000002349)
Organism: Saccharomyces cerevisiae S288C
Type: Gene Ontology causal activity model

Annotated activities:
- UFD2 acts in ERAD pathway [mutant phenotype: PMID 21148305]
- UFD2 acts in protein K48-linked ubiquitination [direct assay: PMID 28165462]
- UFD2 acts in proteasome-mediated ubiquitin-dependent protein catabolic process (part of positive regulation of reciprocal meiotic recombination; primary input TOP2) [mutant phenotype: PMID 41650243]
- UFD2 acts in protein ubiquitination (part of cellular response to ethanol) [direct assay: PMID 10089879]
- UFD2 acts in ubiquitin-dependent protein catabolic process (happens during cellular response to ethanol) [mutant phenotype: PMID 10089879]
- UFD2 acts in ubiquitin-dependent protein catabolic process [mutant phenotype: PMID 7615550]
- UFD2 acts in positive regulation of protein ubiquitination (input PCA1) [mutant phenotype: PMID 27226596]
- UFD2 has ubiquitin-ubiquitin ligase activity [direct assay: PMID 10089879]
Other statements:
- UFD2 (located in cytoplasm) [high throughput direct assay: PMID 14562095]
- UFD2 (located in nucleus) [direct assay: PMID 15652483]
- UFD2 (located in nucleus) [high throughput direct assay: PMID 14562095]